Regulator: SMURF
Type: protein family
Organism: Homo sapiens
Identifier: SIGNOR-PF29
Members: SMURF2, SMURF1

Targets:
1. SMURF (protein family) down-regulates the activity of SMAD6 by relocalization. PMID 22298955
2. SMURF (protein family) down-regulates BMPR1A by ubiquitination. PMID 22298955
3. SMURF (protein family) down-regulates BMPR2 by ubiquitination. PMID 22298955
4. SMURF (protein family) down-regulates the activity of SKIL by ubiquitination. PMID 11389444
5. SMURF (protein family) down-regulates SMAD1 by ubiquitination. PMID 22298955
6. SMURF (protein family) down-regulates the activity of SMAD2 by ubiquitination. PMID 11016919
7. SMURF (protein family) down-regulates the activity of SMAD4 by ubiquitination. PMID 15817471
8. SMURF (protein family) down-regulates SMAD5 by ubiquitination. PMID 22298955
9. SMURF (protein family) down-regulates the activity of SMAD7 by ubiquitination. PMID 12519765
10. SMURF (protein family) down-regulates SMAD9 by ubiquitination. PMID 22298955
11. SMURF (protein family) down-regulates the activity of TGFBR1 by ubiquitination. PMID 17317136
12. SMURF (protein family) down-regulates the activity of TGFBR2 by ubiquitination. PMID 22298955